Predictive metabolic pathway of  biosynthesis in M
A Regulatory Network-Based Approach Dissects Late Maturation Processes Related to the Acquisition of Desiccation Tolerance and Longevity of Medicago truncatula Seeds. Jerome Verdier, et al. Plant Physiol. 2013 Oct;163(2):757-774. PMC3793056, F5

Predictive metabolic pathway of biosynthesis in M. truncatula seeds. A, Sugar contents were analyzed during late seed maturation. Sugar data are means ± se of five replications using five seeds. According to their annotations, expression profiles of putative enzymes involved in the pathway are represented. B, Network based on correlation between major sugars and the expression of enzymes involved in the pathway. Red and green lines represent positive and negative correlations, respectively. GS, Galactinol synthase; IMP, myoinositol monophosphatase; INV, invertase; MIPS, myoinositol phosphate synthase; RAF, raffinose; RFS, raffinose synthase; SPP, Suc phosphate phosphatase; SPS, Suc phosphate synthase; STACH, stachyose; STS, stachyose synthase; SUC, Suc; VERB, verbascose. Probe sets indicated in boldface are represented in the network in B.

Automatic matches of the figure's words to Homo sapiens gene names (unchecked): MTR, DAP, STS
